Core clock complex
Homo sapiens, CORUM

Synonyms: ARNTL-CLOCK complex; MOP3-CLOCK complex; CLOCK-BMAL1 complex
Functions: mRNA transcription
Cell line: brain
Purification: two hybrid; electrophoretic mobility shift assay
Reference: PMID 9576906

Subunits (2):
- CLOCK (clock circadian regulator): Circadian locomoter output cycles protein kaput
- BMAL1 (basic helix-loop-helix ARNT like 1): Basic helix-loop-helix ARNT-like protein 1
